# PYR complex
Organism: Mus musculus
Source: CORUM 5.0

Subunits:
- Smarcb1
- Smarcc2
- Smarcd1
- Smarce1